Caption: A Mechanistic Pathway for the Formation of 5
Paper: Novel Hybrid Heterocycles
Based on 1,4-Diphenylpiperazine
Moiety: Synthesis via Hantzsch and Biginelli Reactions, Molecular
Docking Simulation, and Antimicrobial Activities. Hadeer M. Diab, et al. ACS Omega. 2025 Aug 14;10(33). PMC12391946, F4
Pathway figure: Mechanistic Pathway for the Formation of 5
